Lymphatic filariasis
KEGG disease H01086
Category: Parasitic infectious disease

Lymphatic filariasis is a mosquito-borne parasitic nematode infection in tropical and subtropical areas of Asia, Africa, the Western Pacific, and some parts of the Americas. Disease pathogenesis is linked to host inflammation invoked by the death of the adult parasite, manifesting as recurrent debilitating fevers, hydrocoeles, lymphangitis and lymphadenitis, and elephantiasis.

[Pathogens]
- Wuchereria bancrofti
- Brugia malayi
- Brugia timori

[Parent group]
- Filariasis

[Classification]
- Human diseases in ICD-11 classification > 01 Certain infectious or parasitic diseases > Parasitic diseases > Helminthiases > Diseases due to nematodes > 1F66  Filariasis
- Genome-based classification of infectious diseases > Parasitic infections (animals) > Infections caused by nematodes

[Comment]
- Vectors: Mosquitos including Anopheles, Aedes, Culex, Mansonia, and Ochlerotatus

[Cross-references]
- ICD-11: 1F66.3
- MeSH: D004605

[References]
- Taylor MJ et al. Lymphatic filariasis and onchocerciasis. Lancet 376:1175-85 (2010) doi:10.1016/S0140-6736(10)60586-7
- Hoerauf A et al. Filariasis in Africa--treatment challenges and prospects. Clin Microbiol Infect 17:977-85 (2011) doi:10.1111/j.1469-0691.2011.03586.x
- Bockarie MJ and Deb RM. Elimination of lymphatic filariasis: do we have the drugs to complete the job? Curr Opin Infect Dis 23:617-20 (2010) doi:10.1097/QCO.0b013e32833fdee5
- Bockarie MJ et al. Role of vector control in the global program to eliminate lymphatic filariasis. Annu Rev Entomol 54:469-87 (2009) doi:10.1146/annurev.ento.54.110807.090626
